Relations of Homo sapiens FAM237A in Comparative Toxicogenomics Database, through Pathway Commons

FAM237A is affected by benzo[a]pyrene [PMID 27901495].